SAG1910 regulon
Streptococcus thermophilus CNRZ1066, RegPrecise 3

Biological process: unknown
Regulator family: MarR
Regulator locus tag: str0065
Regulog: SAG1910 - Streptococcaceae
Regulator type: Transcription factor
Regulation mode: repressor
Size: 2 genes in 2 operons
Method: comparative genomics reconstruction; positions are relative to the first gene's start codon

Regulated operons:
- ytjD. Site: TATTAATAATTAGTGATT at -143 (score 5.6). Genes: ytjD (str1363): Nitroreductase family protein.
- SDEG_0249. Site: TATTACTACGTAGTAGTA at -52 (score 5.6). Genes: SDEG_0249 (str0066): Predicted NADPH-dependent FMN reductase.
